flavonol acylglucoside biosynthesis II - isorhamnetin derivatives (MetaCyc pathway; reactions matched in BKMS-react)

-  (EC 2.4.1); anthocyanidin 3-O-glucosyltransferase (EC 2.4.1.115); flavonol 3-O-glucosyltransferase (EC 2.4.1.91) [Arabidopsis thaliana UGT71B1, UGT71C1, UGT71C4, UGT71D1, UGT73B3, UGT73B4, UGT73B5, UGT78D2, UGT76E12, UGT89B1]: UDP-alpha-D-glucose + isorhamnetin = UDP + isorhamnetin 3-O-beta-D-glucoside
   note: natural substrates
   ids: MetaCyc RXN-13976; BRENDA BS323089
-  (EC 2.3.1): isorhamnetin 3-O-glucoside + (E)-4-coumaroyl-CoA = isorhamnetin 3-O-(4-O-4-coumaroyl)-glucoside + coenzyme A
   note: natural substrates
   ids: MetaCyc RXN-13977
-  (EC 2.3.1): isorhamnetin 3-O-glucoside + (E)-4-coumaroyl-CoA = isorhamnetin 3-O-(3-O-4-coumaroyl)-glucoside + coenzyme A
   note: natural substrates
   ids: MetaCyc RXN-13978
-  (EC 2.3.1): isorhamnetin 3-O-glucoside + (E)-4-coumaroyl-CoA = isorhamnetin 3-O-(6-O-4-coumaroyl)-glucoside + coenzyme A
   note: natural substrates
   ids: MetaCyc RXN-13979
-  (EC 2.3.1): isorhamnetin 3-O-glucoside + feruloyl-CoA = isorhamnetin 3-O-(6-O-feruloyl)-glucoside + coenzyme A
   note: natural substrates
   ids: MetaCyc RXN-13980
-  (EC 2.3.1): isorhamnetin 3-O-(6-O-4-coumaroyl)-glucoside + (E)-4-coumaroyl-CoA = isorhamnetin 3-O-(3,6-O-di-4-coumaroyl)-glucoside + coenzyme A
   note: natural substrates
   ids: MetaCyc RXN-13981
-  (EC 2.3.1): isorhamnetin 3-O-(6-O-feruloyl)-glucoside + (E)-4-coumaroyl-CoA = isorhamnetin 3-O-(3-O-4-coumaroyl, 6-O-feruloyl)-glucoside + coenzyme A
   note: natural substrates
   ids: MetaCyc RXN-13982
Gene names in square brackets are Swiss-Prot proteins with that EC number.